6 reactions in ModelSEED biochemistry, ordered through shared intermediates.

1. rxn48334 | calonectin 7,8-hydroxylase | 2 O2 + 2 Reduced flavin + calonectrin <=> 2 H2O + 2 H+ + 2 Flavin + 7,8-dihydroxycalonectrin
2. rxn46041 | unnamed reaction | 7,8-dihydroxycalonectrin <=> 2 H+ + 3,15-acetyl-deoxynivalenol
3. rxn41122 | 3,15-acetyldeoxynivalenol 3-esterase | H2O + 3,15-acetyl-deoxynivalenol <=> Acetate + H+ + 15-ADON
4. rxn44352 | 3,15-acetyldeoxynivalenol 15-esterase | H2O + 3,15-acetyl-deoxynivalenol <=> Acetate + H+ + 3-ADON
5. rxn47934 | unnamed reaction | 3-ADON <=> DON
6. rxn44761 | unnamed reaction | DON => 15-ADON

The MetaCyc pathway above is deoxynivalenol biosynthesis.
Classes: Sesquiterpenoid Biosynthesis; Terpenoid Biosynthesis; Secondary Metabolite Biosynthesis
Contained in: superpathway of trichothecene biosynthesis